# spoVK

Organism: Bacillus subtilis 168
Source: DBTBS 4.1

Genes
Genes Synonyms Direction Genome position Function COG ID
spoVK spoVJ + 1874203..1875171 COG0464O

Operon evidence: Genome analysis
Reference: Foulger D & Errington J (1991)

Promoters

Binding factor Regulation Location Absolute position Binding seq.(cis-element) Experimental evidence
SigE Promoter -40:+3 1874033..1874075 CATGGTTTGTCCACCCCATGTCCGTGAATACAATAAGAAATAA Errington J, et al. (1989): RG
Foulger D & Errington J (1991): PE RG
SigK Promoter -42:+5 1874144..1874190 GGCGTTTGTCACAATCGGCATCCGCTTGAATATCATATAGAGAGAAC Foulger D & Errington J (1991): PE RG DP DB
SpoIIID Positive ND ND ND Eichenberger P, et al. (2004): GS AR

Terminator

Terminator sequence Absolute position Position from stop codon Free energy [kcal/mol] Downstream of
CTGCATAGACCTCTCAGTTTTTGAGAGGTCTGTTTTTTGCTCGTATT
     >>>>>>>>>>>     <<<<<<<<<<<
1875169..1875195
-2..24
-20.0
spoVK
